2-methylfumaryl-CoA hydratase
EC 4.2.1.148
Class: Lyases > Carbon-oxygen lyases > Hydro-lyases
Systematic name: (2R,3S)-2-methylmalyl-CoA hydro-lyase (2-methylfumaryl-CoA-forming)
Also called: Mcd; erythro-beta-methylmalonyl-CoA hydrolyase; mesaconyl-coenzyme A hydratase (ambiguous); mesaconyl-C1-CoA hydratase

## Reaction
- (2R,3S)-2-methylmalyl-CoA = 2-methylfumaryl-CoA + H2O

## Reactions in KEGG
- L-erythro-3-Methylmalyl-CoA <=> 2-Methylfumaryl-CoA + H2O (R05076)

## Substrates
- (2R,3S)-2-methylmalyl-CoA

## Products
- 2-methylfumaryl-CoA; H2O

## Pathways
- Glyoxylate and dicarboxylate metabolism (map00630)
- C5-Branched dibasic acid metabolism (map00660)
- Carbon fixation pathways in prokaryotes (map00720)
- Metabolic pathways (map01100)
- Microbial metabolism in diverse environments (map01120)

## Comment
- The enzyme from the bacterium Chloroflexus aurantiacus is part of the 3-hydroxypropanoate cycle for carbon assimilation.

## Orthologs
- 2-methylfumaryl-CoA hydratase (mch, mcd, K14449)

## History
- EC 4.2.1.148 created 2014

## References
- Zarzycki J et al. Mesaconyl-coenzyme A hydratase, a new enzyme of two central carbon metabolic pathways in bacteria. J Bacteriol 190:1366-74 (2008) PMID:18065535
